polo-like kinase 4
KEGG ortholog K08863
Symbol: PLK4
EC: 2.7.11.21

Pathways:
FoxO signaling pathway (map04068)

Diseases:
Autosomal recessive microcephaly and chorioretinopathy (H01880)

Functional classification:
KEGG Orthology (KO) > Brite Hierarchies > Protein families: metabolism > Protein kinases
KEGG Orthology (KO) > Brite Hierarchies > Protein families: genetic information processing > Chromosome and associated proteins
Enzymes > 2. Transferases > 2.7  Transferring phosphorus-containing groups > 2.7.11  Protein-serine/threonine kinases > 2.7.11.21  polo kinase
Protein kinases > Serine/threonine kinases: Other > PLK family [OT]
Chromosome and associated proteins > Eukaryotic type > Centrosome formation proteins > Kinases and associated factors
Chromosome and associated proteins > Eukaryotic type > Centrosome formation proteins > Centrosome duplication proteins > Regulators of centriole replication
Chromosome and associated proteins > Eukaryotic type > Sister chromatid separation proteins > Polo kinases

Genes in model organisms:
Homo sapiens (human): PLK4
Mus musculus (house mouse): Plk4
Drosophila melanogaster (fruit fly): SAK
Caenorhabditis elegans (nematode): zyg-1
Rattus norvegicus (rat): Plk4
Danio rerio (zebrafish): plk4

References:
Bonni S et al. Human Plk4 phosphorylates Cdc25C. Cell Cycle 7:545-7 (2008) doi:10.4161/cc.7.4.5387
Holland AJ et al. Polo-like kinase 4 controls centriole duplication but does not directly regulate cytokinesis. Mol Biol Cell 23:1838-45 (2012) doi:10.1091/mbc.E11-12-1043
